benthiocarb
Homo sapiens, Comparative Toxicogenomics Database, MeSH C037925

Benthiocarb results in increased activity of protein:
- NR1I3 (PMID 28927721)

Benthiocarb metabolite affects the activity of protein:
- TP53 (PMID 35435491)

Interactions in context:
- Dihydrotestosterone inhibits the reaction [benthiocarb results in increased activity of AR protein] (PMID 15064155)
- benthiocarb binds to and results in increased activity of NR1I2 protein (PMID 21115097)
